Text mining of the figure suggests these Homo sapiens genes: TNF, BCL2, NFKBIA, CHUK, IKBKG, BIRC5, IKBKB

Caption: Prolonged exposure to TNF-α induce NF-κB signaling axis, which in turn induce an enhanced antiapoptotic gene expression and decreased telomere length. The resultant chromosomal instability leads to an increase in the proliferation of DPSC, with an impaired differentiation potential.
Paper: Chronic Inflammation and Angiogenic Signaling Axis Impairs Differentiation of Dental-Pulp Stem Cells. Michael Boyle, et al. PLoS One. 2014;9(11):e113419. PMC4245135, Figure 5
Pathway figure: Chronic Inflammation and Angiogenic Signaling Axis Impairs Differentiation of Dental-Pulp Stem Cells
